A compound

Properties:
- Formula: C15H20O4
- Exact mass: 264.1362
- Mol weight: 264.32

Classification:
- Phytochemical compounds > Terpenoids > Sesquiterpenoids (C15) > Eudesmanes

This compound is Vulgarin.
KEGG compound C09600

Cross-references:
- CAS: 3162-56-9
- PubChem: 11791
- ChEBI: 10024
- KNApSAcK: C00003393 C00013072
- J-GLOBAL: J14.792C
